Cand2: innate immunity interactions
Curated in InnateDB. Organism: Mus musculus.

Cul1 interacts with Cand2 (physical association). coimmunoprecipitation, skeletal muscle myoblast, myoblast, PMID 17242400; affinity chromatography technology, PMID 17242400
Eed interacts with Cand2 (physical association). coimmunoprecipitation, stem cell, embryo, PMID 24457600; affinity chromatography technology, PMID 24457600